Organism: Cryptococcus deneoformans (strain JEC21 / ATCC MYA-565) (Cryptococcus neoformans var. neoformans serotype D)

Sub-pathway: XMP from IMP
Step 1 of 1: Inosine-5'-monophosphate dehydrogenase, gene CNA04240, UniProt Q5KP44, EC 1.1.1.205
  IMP + NAD(+) + H2O = XMP + NADH + H(+) [RHEA:11708]
  Cofactors: K(+)
  Regulation: Mycophenolic acid (MPA) is a non-competitive inhibitor that prevents formation of the closed enzyme conformation by binding to the same site as the amobile flap. In contrast, mizoribine monophosphate (MZP) is a competitive inhibitor that induces the closed conformation. MPA is a potent inhibitor of mammalian IMPDHs but a poor inhibitor of the bacterial enzymes. MZP is a more potent inhibitor of bacterial IMPDH.
  Location: Cytoplasm
  Function: Catalyzes the conversion of inosine 5'-phosphate (IMP) to xanthosine 5'-phosphate (XMP), the first committed and rate-limiting step in the de novo synthesis of guanine nucleotides, and therefore plays an important role in the regulation of cell growth.
  Evidence for the pathway: by sequence model

Pathway: XMP biosynthesis via de novo pathway (purine metabolism) in Cryptococcus deneoformans (strain JEC21 / ATCC MYA-565) (Cryptococcus neoformans var. neoformans serotype D).
